Galactosylgloboside (cpd21579) in ModelSEED biochemistry

Synonyms: (Gal)3 (GalNAc)1 (Glc)1 (Cer)1; GL-X; GalGb4; GalGbOse4Cer; Galbeta1-3GalNAcbeta1-3Galalpha1-4Galbeta1-4Glcbeta-Cer; Galbeta1-3GalNAcbeta1-3Galalpha1-4Galbeta1-4Glcbeta1-1Cer; Galbeta1->3GalNAcbeta1->3Galalpha1->4Galbeta1->4Glcbeta1->1Cer; Gb5Cer

KEGG G00097; ChEBI 140691, 62571

Formed in:
- UDP-galactose + Globoside <=> UDP + Galactosylgloboside (rxn39561)
- Globoside + UDP-D-galactopyranose <=> UDP + H+ + Galactosylgloboside (rxn51471)
Consumed in:
- GDP-L-fucose + Galactosylgloboside <=> GDP + Globo-H (rxn31285, EC 2.4.1.69)
- UDP-N-acetylglucosamine + Galactosylgloboside <=> UDP + (Gal)3(GalNAc)1(Glc)1(GlcNAc)1(Cer)1 (rxn39515)
- CMP-N-acetylneuraminate + Galactosylgloboside <=> CMP + Monosialylgalactosylgloboside (rxn39564)
- Galactosylgloboside + GDP-beta-L-fucose <=> GDP + H+ + Globo-H (rxn51481)
- UDP-N-acetylglucosamine + Galactosylgloboside <=> UDP + H+ + globoside GlcNAc-(beta1->6)-GalGb4Cer (rxn54179)
- CMP-N-acetylneuraminate + Galactosylgloboside <=> CMP + H+ + globoside MSGG (rxn55849)
- H2O + Galactosylgloboside <=> beta-D-Gal-(1->3)-beta-D-GalNAc-(1->3)-alpha-D-Gal-(1->4)-beta-D-Gal-(1->4)-D-Glc + an N-acyl-sphingoid base (rxn55891)